High-throughput cluster 131
Organism: Saccharomyces cerevisiae S288C
Source: YHTP2008, clusters from affinity purification and mass spectrometry

Subunits:
- BCP1
- RKM1
- RPL23A
- RPL23B

Related known complex: cytoplasmic ribosomal large subunit